(R)-Mandelate
KEGG compound C01983
Also called: (R)-2-Hydroxy-2-phenylacetic acid; (R)-2-Hydroxy-2-phenylacetate; (R)-Mandelic acid

## Properties
* Formula: C8H8O3
* Exact mass: 152.0473
* Mol weight: 152.15

## Reactions
* (R)-Mandelate + NAD+ <=> alpha-Oxo-benzeneacetic acid + NADH + H+ (R03790, EC 1.1.1.379)
* (S)-Mandelate <=> (R)-Mandelate (R03791, EC 5.1.2.2)
* (R)-Mandelamide + H2O <=> (R)-Mandelate + Ammonia (R05783, EC 3.5.1.86)

## Pathways
* Aminobenzoate degradation (map00627)
* Microbial metabolism in diverse environments (map01120)

## Classification
* Anatomical Therapeutic Chemical (ATC) classification > B BLOOD AND BLOOD FORMING ORGANS > B05 BLOOD SUBSTITUTES AND PERFUSION SOLUTIONS > B05C IRRIGATING SOLUTIONS > B05CA Antiinfectives > B05CA06 Mandelic acid
* Anatomical Therapeutic Chemical (ATC) classification > J ANTIINFECTIVES FOR SYSTEMIC USE > J01 ANTIBACTERIALS FOR SYSTEMIC USE > J01X OTHER ANTIBACTERIALS > J01XX Other antibacterials > J01XX06 Mandelic acid

## Comment
* ATC code: B05CA06 J01XX06
* Drug group: DG00185

## Cross-references
* PubChem: 5080
* PDB-CCD: RMN[PDBj]
* NIKKAJI: J43.326H
